Hemk1, HemK methyltransferase family member 1 (Mus musculus)

Lipid-related gene in the LIPID MAPS Proteome Database (LMP004170). Gene ID 69536. UniProt Q921L7.

Synonyms: 2310008M14Rik; AW049265
Alternate names: hemK methyltransferase family member 1
Map Location: 9 F1 9
EC Number: 2.1.1.-
Function: N5-glutamine methyltransferase responsible for the methylation of the GGQ triplet of the mitochondrial translation release factor MTRF1L. {ECO:0000250}.
Similarity: Belongs to the protein N5-glutamine methyltransferase family. {ECO:0000305}.
Subcellular Location: Mitochondrion {ECO:0000250}.
GO function: nucleic acid binding (IEA); protein methyltransferase activity (IEA)
GO component: mitochondrion (IDA)
Domains: DNA methylase, N-6 adenine-specific, conserved site; Modification methylase HemK; Protein-(glutamine-N5) methyltransferase, release factor-specific; S-adenosyl-L-methionine-dependent methyltransferase